Category: X-linked agammaglobulinemia with growth hormone deficiency
Organism: Homo sapiens
Source: DisGeNet, disease

Members (2):
BTK, ELF4